A drug group

Class:
  Antineoplastic

This drug group is Adenosine deaminase inhibitor.
KEGG drug group DG01500

Members:
  D00155  Pentostatin (JAN/USAN/INN)  <JP/US>
